Caption: Mechanistic model of carbohydrate metabolism manipulation by A. phagocytophilum. We propose a mechanism by which A. phagocytophilum enhances glycolysis through HIF activation under normoxic conditions. Upon contact with the host membrane or once inside the parasitophorous vacuole, A. phagocytophilum induces the activation of PI3K and PKC that ultimately induce the expression of heat shock proteins HSP70 and HSP90, the acetyltransferase p300 and hif-1α. In normoxia, HSP70 and HSP90 stabilize HIF-1α, making possible the recruitment of p300 and HIF-1α to form a complex with HIF-1β in the nucleus. This complex activates the expression of HIF-1α target genes, which include glycolytic genes and pdk1. This mechanism will result in the increase in glycolysis and inhibition of gluconeogenesis. Furthermore, HIF activation can also leads to actin cytoskeleton reorganization. Therefore, by activating the HIF system A. phagocytophilum may regulate at the same time the tick cell carbohydrate metabolism and cytoskeleton organization. Green and red lines indicate induction/activation and inhibition, respectively. Question marks indicate that we do not know whether A. phagocytophilum induces the activation of PI3K and PKC upon contact with the host membrane or once inside the parasitophorous vacuole. Ap, A. phagocytophilum; PI3K, phosphatidylinositol 3-kinase pathway; diacylglycerol (DAG)-sensitive protein kinases C (PKC); HIF, hypoxia-inducible factor; PDK1, pyruvate dehydrogenase kinase 1; GLUT, facilitative glucose transporters; PEPCK, phosphoenolpyruvate carboxykinase.
Paper: Anaplasma phagocytophilum Infection Subverts Carbohydrate Metabolic Pathways in the Tick Vector, Ixodes scapularis. Alejandro Cabezas-Cruz, et al. Front Cell Infect Microbiol. 2017;7:23. PMC5293764, F9
Pathway figure: Mechanistic model of carbohydrate metabolism manipulation by A
